mannose-(inositol-P)2-ceramide, ceramide-3 (26C), yeast-specific (cpd15258) in ModelSEED biochemistry

formula C62H119NO26P2, charge -2, mass 1355.0

BiGG mip2c326_SC

Formed in:
- 0.01 1-Phosphatidyl-myo-inositol + 0.01 mannose-inositol phosphorylceramide, ceramide-3 (26C) <=> 0.01 1,2-Diacylglycerol, yeast-specific + 0.01 mannose-(inositol-P)2-ceramide, ceramide-3 (26C), yeast-specific (rxn09588)
Consumed in:
- H2O + 0.01 mannose-(inositol-P)2-ceramide, ceramide-3 (26C), yeast-specific <=> H+ + Ceramide-3 Phytosphingosine:n-C26:0OH) + Mannose-(inositol-P)2 (rxn13352)